Molecular Changes in Pre-Metastatic Lymph Nodes of Esophageal Cancer Patients
Molecular Changes in Pre-Metastatic Lymph Nodes of Esophageal Cancer Patients. Benjamin Otto, et al. PLoS One. 2014;9(7):e102552. PMC4105535, F4

The network analysis was performed using Ingenuity Pathway Analysis software. a) Mechanistic network of β-catenin downstream regulators displaying predicted activation state and the regulatory relation (activation or inhibition) between the single regulators. β-catenin and a number of downstream regulators are predicted to be inactivated. b) The analysis shows a tight connection between the genes regulated in the pN1 samples (light grey nodes) and those regulated in the pN0 samples (dark grey nodes) linked by ERK1/2 and DKK1 embedded within the network.

Automatic matches of the figure's words to Homo sapiens gene names (unchecked): BMP4, LEF1, MYC, RB1, DKK1, BRCA1, TP53, AR, JUN, SP1
